Reaction: H2O2 + 4-Methoxyphenol <-> 2 H2O + 4-Methoxy-2,4-cyclohexadien-1-one (SABIO-RK)

Bjerkandera adusta: versatile peroxidase (EC 1.11.1.16). Source: A study on reducing substrates of manganese-oxidizing peroxidases from Pleurotus eryngii and Bjerkandera adusta (PMID 9654123).
  - H2O2 + 4-Methoxyphenol => 4-Methoxy-2,4-cyclohexadien-1-one + H2O; rate law Michaelis-Menten; pH 3.5; Km(4-Methoxyphenol) 0.00026 M, concentration(H2O2) 0.0001 M, Vmax 0.0002833 mol s^-1 g^-1
Pleurotus eryngii: versatile peroxidase (EC 1.11.1.16), vpl2 (O94753). Source: A study on reducing substrates of manganese-oxidizing peroxidases from Pleurotus eryngii and Bjerkandera adusta (PMID 9654123).
  - 4-Methoxyphenol + H2O2 => 4-Methoxy-2,4-cyclohexadien-1-one + H2O; rate law Michaelis-Menten; pH 3.5; Km(4-Methoxyphenol) 0.000104 M, concentration(H2O2) 0.0001 M, Vmax 0.00055 mol s^-1 g^-1